Pathway figure: Microglial regulation of neuronal networks and CNS homeostasis
Paper: Microglial Turnover in Ageing-Related Neurodegeneration: Therapeutic Avenue to Intervene in Disease Progression. Shofiul Azam, et al. Cells. 2021 Jan;10(1):150. PMC7828713, F2
Candidate Homo sapiens genes, from OCR of the figure and alias matching: TAM, BDNF, CX3CR1

Caption: Microglial regulation of neuronal networks and CNS homeostasis. By playing a phagocytic role, microglia engulf dead or degenerated neurons via TAM receptor-mediated recognition of GAS6-opsonised cells. Microglia control synaptic plasticity by downregulating AMPA receptor activity through ROS secretion and by modulating BDNF/Trk receptor pathways. Beyond this, microglia can strip synapses through Cx3cr1-Cx3cl1 interactions and microglial major histocompatibility complex II (MHCII) []. They can also affect neuronal circuitry via interacting with astrocytes through the TNF-mediated pathway, which releases glutamate and ATP from astrocytes.
